Air Pollutants (part 30 of 72)
Homo sapiens, Comparative Toxicogenomics Database, MeSH D000393

- [Smoke results in increased abundance of Air Pollutants] which results in decreased expression of ITGAV mRNA (PMID 38245732)
- [Air Pollutants results in increased abundance of Ozone] which affects the expression of ITGAX mRNA (PMID 35430440)
- [Air Pollutants results in increased abundance of [Acrolein co-treated with methacrylaldehyde co-treated with alpha-pinene co-treated with Ozone]] which results in increased oxidation of ITGB2 mRNA (PMID 32699268)
- [Air Pollutants results in increased abundance of Particulate Matter] which results in decreased expression of ITGB3BP mRNA (PMID 37586242)
- [Air Pollutants results in increased abundance of [Acrolein co-treated with methacrylaldehyde co-treated with alpha-pinene co-treated with Ozone]] which results in increased oxidation of ITGB4 mRNA (PMID 32699268)
- [Air Pollutants results in increased abundance of Particulate Matter analog] which results in decreased expression of ITGB4 mRNA (PMID 38156290)
- [Air Pollutants results in increased abundance of Particulate Matter] which results in decreased expression of ITGB4 mRNA (PMID 38156290)
- [Air Pollutants results in increased abundance of Particulate Matter] which results in increased expression of ITGB4 mRNA (PMID 37586242)
- [Air Pollutants results in increased abundance of [Acrolein co-treated with methacrylaldehyde co-treated with alpha-pinene co-treated with Ozone]] which results in increased oxidation of ITGB5 mRNA (PMID 32699268)
- [Air Pollutants results in increased abundance of Particulate Matter] which results in decreased expression of ITGB5 mRNA (PMID 37586242)
- [Air Pollutants results in increased abundance of Particulate Matter] which results in decreased expression of ITGB6 mRNA (PMID 38156290)
- [Smoke results in increased abundance of Air Pollutants] which results in decreased expression of ITGB6 mRNA (PMID 38245732)
- [Air Pollutants results in increased abundance of Particulate Matter] which results in increased expression of ITGB7 mRNA (PMID 37586242)
- [Air Pollutants results in increased abundance of [Acrolein co-treated with methacrylaldehyde co-treated with alpha-pinene co-treated with Ozone]] which results in decreased expression of ITGB8 mRNA (PMID 32699268)
- [Air Pollutants results in increased abundance of Particulate Matter analog] which results in decreased expression of ITGB8 mRNA (PMID 38156290)
- [Air Pollutants results in increased abundance of Particulate Matter] which results in decreased expression of ITGB8 mRNA (PMID 38156290)
- [Air Pollutants results in increased abundance of Particulate Matter] which results in decreased expression of ITGB8-AS1 mRNA (PMID 38156290)
- [Air Pollutants results in increased abundance of Particulate Matter analog] which results in decreased expression of ITGBL1 mRNA (PMID 38156290)
- [Air Pollutants results in increased abundance of Particulate Matter] which results in decreased expression of ITGBL1 mRNA (PMID 38156290)
- [Smoke results in increased abundance of Air Pollutants] which results in increased expression of ITLN1 mRNA (PMID 38245732)
- [Air Pollutants results in increased abundance of Particulate Matter] which results in decreased expression of ITM2B mRNA (PMID 37586242)
- [Air Pollutants results in increased abundance of Particulate Matter] which results in decreased expression of ITPA mRNA (PMID 37586242)
- [Air Pollutants results in increased abundance of Particulate Matter] which results in decreased expression of ITPK1 mRNA (PMID 38156290)
- [Air Pollutants results in increased abundance of [Acrolein co-treated with methacrylaldehyde co-treated with alpha-pinene co-treated with Ozone]] which results in decreased expression of ITPKB mRNA (PMID 32699268)
- [Air Pollutants results in increased abundance of Ozone] which affects the expression of ITPKC mRNA (PMID 35430440)
- [Smoke results in increased abundance of Air Pollutants] which results in decreased expression of ITPR2 mRNA (PMID 38245732)
- [Smoke results in increased abundance of Air Pollutants] which results in increased expression of ITPRID2 mRNA (PMID 38245732)
- [Air Pollutants results in increased abundance of [Acrolein co-treated with methacrylaldehyde co-treated with alpha-pinene co-treated with Ozone]] which results in decreased expression of ITPRIP mRNA (PMID 32699268)
- [Air Pollutants results in increased abundance of Ozone] which affects the expression of ITPRIP mRNA (PMID 35430440)
- [Air Pollutants results in increased abundance of [Acrolein co-treated with methacrylaldehyde co-treated with alpha-pinene co-treated with Ozone]] which results in decreased expression of ITPRIPL2 mRNA (PMID 32699268)
- [Air Pollutants results in increased abundance of Particulate Matter] which results in decreased expression of IVL mRNA (PMID 26382838)
- [Air Pollutants results in increased abundance of Ozone] which affects the expression of IWS1 mRNA (PMID 35430440)
- [Air Pollutants results in increased abundance of Particulate Matter] which results in decreased expression of JADE1 mRNA (PMID 37586242)
- [Air Pollutants results in increased abundance of Particulate Matter] which results in decreased expression of JADE2 mRNA (PMID 38156290)
- [Air Pollutants results in increased abundance of Particulate Matter] which results in decreased expression of JADE3 mRNA (PMID 37586242)
- [[Coal results in increased abundance of Smoke] which results in increased abundance of Air Pollutants] which results in decreased expression of JADE3 mRNA (PMID 26468118)
- [Air Pollutants results in increased abundance of [Acrolein co-treated with methacrylaldehyde co-treated with alpha-pinene co-treated with Ozone]] which results in decreased expression of JAG1 mRNA (PMID 32699268)
- [Air Pollutants results in increased abundance of Particulate Matter analog] which results in decreased expression of JAG2 mRNA (PMID 38156290)
- [Air Pollutants results in increased abundance of Particulate Matter] which results in decreased expression of JAG2 mRNA (PMID 38156290)
- [Air Pollutants results in increased abundance of Particulate Matter] which results in decreased expression of JAGN1 mRNA (PMID 37586242)
- [Air Pollutants results in increased abundance of Particulate Matter] which results in increased expression of JAK2 mRNA (PMID 36442402)
- [Air Pollutants results in increased abundance of Particulate Matter] which results in decreased methylation of JAK3 gene (PMID 36442402)
- [Air Pollutants results in increased abundance of Particulate Matter] which results in increased expression of JAK3 mRNA (PMID 37586242)
- [Air Pollutants results in increased abundance of Ozone] which affects the expression of JAML mRNA (PMID 35430440)
- [Air Pollutants results in increased abundance of Particulate Matter] which results in increased expression of JARID2-AS1 mRNA (PMID 37586242)
- [Air Pollutants results in increased abundance of Particulate Matter] which results in increased expression of JCHAIN mRNA (PMID 37586242)
- [Air Pollutants results in increased abundance of Ozone] which affects the expression of JDP2 mRNA (PMID 35430440)
- [Air Pollutants results in increased abundance of Particulate Matter] which results in decreased expression of JDP2 mRNA (PMID 38156290)
- [Air Pollutants results in increased abundance of Particulate Matter] which results in increased expression of JHY mRNA (PMID 38156290)
- [Air Pollutants results in increased abundance of Particulate Matter] which results in decreased expression of JKAMP mRNA (PMID 37586242)
- [Air Pollutants results in increased abundance of [Acrolein co-treated with methacrylaldehyde co-treated with alpha-pinene co-treated with Ozone]] which results in increased oxidation of JMJD6 mRNA (PMID 32699268)
- [Air Pollutants results in increased abundance of Particulate Matter] which results in decreased expression of JMJD8 mRNA (PMID 38156290)
- [Smoke results in increased abundance of Air Pollutants] which results in increased expression of JMJD8 mRNA (PMID 38245732)
- [Air Pollutants results in increased abundance of Particulate Matter] which results in decreased expression of JMY mRNA (PMID 37586242)
- [Air Pollutants results in increased abundance of Particulate Matter analog] which results in decreased expression of JOSD2 mRNA (PMID 38156290)
- [Air Pollutants results in increased abundance of Particulate Matter] which results in decreased expression of JOSD2 mRNA (PMID 38156290)
- [Air Pollutants results in increased abundance of Particulate Matter analog] which results in decreased expression of JPH2 mRNA (PMID 38156290)
- [Air Pollutants results in increased abundance of Particulate Matter] which results in decreased expression of JPH2 mRNA (PMID 38156290)
- [Air Pollutants results in increased abundance of Particulate Matter] which results in decreased expression of JPT1 mRNA (PMID 38156290)
- [Air Pollutants results in increased abundance of [Acrolein co-treated with methacrylaldehyde co-treated with alpha-pinene co-treated with Ozone]] which results in increased oxidation of JRK mRNA (PMID 32699268)
- [Air Pollutants results in increased abundance of Particulate Matter analog] which results in decreased expression of JSRP1 mRNA (PMID 38156290)
- [Air Pollutants results in increased abundance of Particulate Matter] which results in decreased expression of JSRP1 mRNA (PMID 38156290)
- [Air Pollutants results in increased abundance of Particulate Matter] which results in decreased expression of JTB mRNA (PMID 37586242)
- [Air Pollutants results in increased abundance of [Acrolein co-treated with methacrylaldehyde co-treated with alpha-pinene co-treated with Ozone]] which results in decreased expression of JUN mRNA (PMID 32699268)
- [Air Pollutants results in increased abundance of Ozone] which affects the expression of JUN mRNA (PMID 35430440)
- [Air Pollutants results in increased abundance of Particulate Matter analog] which results in increased expression of JUN mRNA (PMID 38156290)
- [Air Pollutants results in increased abundance of Particulate Matter] which results in increased expression of JUN mRNA (PMID 38156290)
- [MIR149 mRNA affects the susceptibility to [Air Pollutants results in increased abundance of Particulate Matter]] which results in decreased expression of JUN mRNA (PMID 34331613)
- [MIR149 mRNA affects the susceptibility to [Air Pollutants results in increased abundance of Particulate Matter]] which results in decreased expression of JUN protein (PMID 34331613)
- [Smoke results in increased abundance of Air Pollutants] which results in decreased expression of JUN mRNA (PMID 38245732)
- [TAB2 mRNA affects the susceptibility to [Air Pollutants results in increased abundance of Particulate Matter]] which results in increased expression of JUN mRNA (PMID 34331613)
- [TAB2 mRNA affects the susceptibility to [Air Pollutants results in increased abundance of Particulate Matter]] which results in increased expression of JUN protein (PMID 34331613)
- [Air Pollutants results in increased abundance of Ozone] which affects the expression of JUNB mRNA (PMID 35430440)
- [Air Pollutants results in increased abundance of Particulate Matter] which results in decreased expression of JUNB mRNA (PMID 38200189)
- [Air Pollutants results in increased abundance of Particulate Matter] which results in increased expression of JUNB mRNA (PMID 37586242)
- [Air Pollutants results in increased abundance of Ozone] which affects the expression of JUND mRNA (PMID 35430440)
- [Air Pollutants results in increased abundance of Particulate Matter] which results in increased expression of JUND mRNA (PMID 37586242)
- [Air Pollutants results in increased abundance of Particulate Matter] which results in increased expression of JUP mRNA (PMID 37586242)
- [Air Pollutants results in increased abundance of Particulate Matter] which results in increased expression of KAAG1 mRNA (PMID 37586242)
- [Air Pollutants results in increased abundance of [Acrolein co-treated with methacrylaldehyde co-treated with alpha-pinene co-treated with Ozone]] which results in decreased expression of KANK2 mRNA (PMID 32699268)
- [Air Pollutants results in increased abundance of Particulate Matter analog] which results in decreased expression of KANK2 mRNA (PMID 38156290)
- [Air Pollutants results in increased abundance of Particulate Matter] which results in decreased expression of KANK2 mRNA (PMID 38156290)
- [Air Pollutants results in increased abundance of Particulate Matter] which results in decreased expression of KANK4 mRNA (PMID 38156290)
- [[Coal results in increased abundance of Smoke] which results in increased abundance of Air Pollutants] which results in decreased expression of KANSL1L mRNA (PMID 26468118)
- [Air Pollutants results in increased abundance of [Acrolein co-treated with methacrylaldehyde co-treated with alpha-pinene co-treated with Ozone]] which results in decreased expression of KANSL2 mRNA (PMID 32699268)
- [Air Pollutants results in increased abundance of Ozone] which affects the expression of KANSL2 mRNA (PMID 35430440)
- [Air Pollutants results in increased abundance of Ozone] which affects the expression of KARS1 mRNA (PMID 35430440)
- [Air Pollutants results in increased abundance of Ozone] which affects the expression of KAT2B mRNA (PMID 35430440)
- [Air Pollutants results in increased abundance of Particulate Matter] which results in decreased expression of KAT2B mRNA (PMID 37586242)
- [Air Pollutants results in increased abundance of [Acrolein co-treated with methacrylaldehyde co-treated with alpha-pinene co-treated with Ozone]] which results in increased oxidation of KAT5 mRNA (PMID 32699268)
- [Air Pollutants results in increased abundance of [Acrolein co-treated with methacrylaldehyde co-treated with alpha-pinene co-treated with Ozone]] which results in decreased expression of and results in increased oxidation of KAT6A mRNA (PMID 32699268)
- [Air Pollutants results in increased abundance of [Acrolein co-treated with methacrylaldehyde co-treated with alpha-pinene co-treated with Ozone]] which results in decreased expression of KAT7 mRNA (PMID 32699268)
- [Air Pollutants results in increased abundance of Ozone] which affects the expression of KAT8 mRNA (PMID 35430440)
- [Air Pollutants results in increased abundance of Particulate Matter] which results in decreased expression of KATNA1 mRNA (PMID 37586242)
- [Air Pollutants results in increased abundance of Particulate Matter] which results in decreased expression of KATNAL1 mRNA (PMID 37586242)
- [Smoke results in increased abundance of Air Pollutants] which results in increased expression of KATNAL2 mRNA (PMID 38245732)
- [Smoke results in increased abundance of Air Pollutants] which results in increased expression of KATNB1 mRNA (PMID 38245732)
- [Smoke results in increased abundance of Air Pollutants] which results in decreased expression of KBTBD11 mRNA (PMID 38245732)
- [Air Pollutants results in increased abundance of Particulate Matter] which results in decreased expression of KBTBD3 mRNA (PMID 38156290)
- [Air Pollutants results in increased abundance of Particulate Matter] which results in decreased expression of KBTBD4 mRNA (PMID 38156290)
- [Air Pollutants results in increased abundance of Particulate Matter] which results in decreased expression of KBTBD6 mRNA (PMID 37586242, 38156290)
- [Air Pollutants results in increased abundance of Particulate Matter] which results in decreased expression of KBTBD7 mRNA (PMID 37586242, 38156290)
- [Air Pollutants results in increased abundance of [Acrolein co-treated with methacrylaldehyde co-treated with alpha-pinene co-treated with Ozone]] which results in decreased expression of KBTBD8 mRNA (PMID 32699268)
- [Air Pollutants results in increased abundance of Particulate Matter] which results in decreased expression of KBTBD8 mRNA (PMID 37586242)
- [Air Pollutants results in increased abundance of Particulate Matter] which results in increased expression of KCMF1 mRNA (PMID 38156290)
- [Air Pollutants results in increased abundance of Particulate Matter] which results in increased expression of KCNAB2 mRNA (PMID 37586242)
- [Air Pollutants results in increased abundance of Particulate Matter analog] which results in decreased expression of KCNB1 mRNA (PMID 38156290)
- [Air Pollutants results in increased abundance of Particulate Matter] which results in decreased expression of KCNB1 mRNA (PMID 38156290)
- [Air Pollutants results in increased abundance of Particulate Matter] which results in increased expression of KCNC3 mRNA (PMID 37586242)
- [Air Pollutants results in increased abundance of Ozone] which affects the expression of KCNC4 mRNA (PMID 35430440)
- [Air Pollutants results in increased abundance of Ozone] which affects the expression of KCND1 mRNA (PMID 35430440)
- [Smoke results in increased abundance of Air Pollutants] which results in increased expression of KCNE1 mRNA (PMID 38245732)
- [Air Pollutants results in increased abundance of Particulate Matter] which results in increased expression of KCNE5 mRNA (PMID 38156290)
- [Air Pollutants results in increased abundance of Particulate Matter] which results in increased expression of KCNF1 mRNA (PMID 37586242)
- [Air Pollutants results in increased abundance of Particulate Matter] which results in decreased expression of KCNG2 mRNA (PMID 38156290)
- [Air Pollutants results in increased abundance of Ozone] which affects the expression of KCNIP2 mRNA (PMID 35430440)
- [Air Pollutants results in increased abundance of Particulate Matter analog] which results in decreased expression of KCNIP3 mRNA (PMID 38156290)
- [Air Pollutants results in increased abundance of Particulate Matter] which results in decreased expression of KCNIP3 mRNA (PMID 38156290)
- [Air Pollutants results in increased abundance of Particulate Matter] which results in increased expression of KCNJ14 mRNA (PMID 38156290)
- [Air Pollutants results in increased abundance of Ozone] which affects the expression of KCNJ15 mRNA (PMID 35430440)
- [Air Pollutants results in increased abundance of Ozone] which results in increased expression of KCNJ15 mRNA (PMID 26035830)
- [Air Pollutants results in increased abundance of Particulate Matter] which results in decreased expression of KCNJ15 mRNA (PMID 38156290)
- [Air Pollutants results in increased abundance of Particulate Matter analog] which results in decreased expression of KCNJ16 mRNA (PMID 38156290)
- [Air Pollutants results in increased abundance of Particulate Matter] which results in decreased expression of KCNJ16 mRNA (PMID 38156290)
- [Air Pollutants results in increased abundance of Particulate Matter analog] which results in decreased expression of KCNJ2 mRNA (PMID 38156290)
- [Air Pollutants results in increased abundance of Particulate Matter] which results in decreased expression of KCNJ2 mRNA (PMID 38156290)
- [Smoke results in increased abundance of Air Pollutants] which results in increased expression of KCNJ2-AS1 mRNA (PMID 38245732)
- [[Coal results in increased abundance of Smoke] which results in increased abundance of Air Pollutants] which results in increased expression of KCNJ3 mRNA (PMID 26468118)
- [Air Pollutants results in increased abundance of Nitrogen Dioxide] which affects the methylation of KCNJ8 gene (PMID 38723642)
- [Air Pollutants results in increased abundance of Particulate Matter] which affects the methylation of KCNJ8 gene (PMID 38723642)
- [Air Pollutants results in increased abundance of Particulate Matter] which results in decreased expression of KCNJ8 mRNA (PMID 37586242)
- [Air Pollutants results in increased abundance of Particulate Matter] which results in decreased expression of KCNK1 mRNA (PMID 38200189)
- [Air Pollutants results in increased abundance of Particulate Matter] which results in decreased expression of KCNK5 mRNA (PMID 38156290)
- [Smoke results in increased abundance of Air Pollutants] which results in decreased expression of KCNK6 mRNA (PMID 38245732)
- [Air Pollutants results in increased abundance of Ozone] which affects the expression of KCNK7 mRNA (PMID 35430440)
- [Air Pollutants results in increased abundance of Particulate Matter analog] which results in increased expression of KCNMA1 mRNA (PMID 38156290)
- [Air Pollutants results in increased abundance of Particulate Matter] which results in increased expression of KCNMA1 mRNA (PMID 38156290)
- [Air Pollutants results in increased abundance of Particulate Matter] which results in increased expression of KCNMB2-AS1 mRNA (PMID 37586242)
- [Air Pollutants results in increased abundance of Particulate Matter] which results in decreased expression of KCNMB4 mRNA (PMID 38156290)
- [Air Pollutants results in increased abundance of Particulate Matter analog] which results in decreased expression of KCNN4 mRNA (PMID 38156290)
- [Air Pollutants results in increased abundance of Particulate Matter] which results in decreased expression of KCNN4 mRNA (PMID 38156290)
- [Smoke results in increased abundance of Air Pollutants] which results in increased expression of KCNN4 mRNA (PMID 38245732)
- [Air Pollutants results in increased abundance of Ozone] which affects the expression of KCNQ1 mRNA (PMID 35430440)
- KCNQ1 gene SNP affects the susceptibility to [Air Pollutants results in increased abundance of Particulate Matter] (PMID 27281273)
- [Air Pollutants results in increased abundance of Particulate Matter] which affects the methylation of KCNQ1DN gene (PMID 35835166)
- [Air Pollutants results in increased abundance of [Acrolein co-treated with methacrylaldehyde co-treated with alpha-pinene co-treated with Ozone]] which results in decreased expression of KCNQ1OT1 mRNA (PMID 32699268)
- [Air Pollutants results in increased abundance of Particulate Matter analog] which results in decreased expression of KCNQ1OT1 mRNA (PMID 38156290)
- [Air Pollutants results in increased abundance of Particulate Matter] which results in decreased expression of KCNQ1OT1 mRNA (PMID 38156290)
- [Air Pollutants results in increased abundance of Particulate Matter] which results in increased expression of KCNQ1OT1 mRNA (PMID 37586242)
- [[Coal results in increased abundance of Smoke] which results in increased abundance of Air Pollutants] which results in decreased expression of KCNRG mRNA (PMID 26468118)
- [Smoke results in increased abundance of Air Pollutants] which results in increased expression of KCNRG mRNA (PMID 38245732)
- [Air Pollutants results in increased abundance of Particulate Matter] which results in decreased expression of KCNS3 mRNA (PMID 37586242)
- [Smoke results in increased abundance of Air Pollutants] which results in decreased expression of KCP mRNA (PMID 38245732)
- [Air Pollutants results in increased abundance of [Acrolein co-treated with methacrylaldehyde co-treated with alpha-pinene co-treated with Ozone]] which results in increased oxidation of KCTD10 mRNA (PMID 32699268)
- [Air Pollutants results in increased abundance of Particulate Matter analog] which results in increased expression of KCTD13 mRNA (PMID 38156290)
- [Air Pollutants results in increased abundance of Particulate Matter] which results in increased expression of KCTD13 mRNA (PMID 37586242, 38156290)
- [Smoke results in increased abundance of Air Pollutants] which results in increased expression of KCTD13 mRNA (PMID 38245732)
- [Air Pollutants results in increased abundance of Particulate Matter analog] which results in increased expression of KCTD15 mRNA (PMID 38156290)
- [Air Pollutants results in increased abundance of Particulate Matter] which affects the methylation of and affects the expression of KCTD15 mRNA (PMID 33212358)
- [Air Pollutants results in increased abundance of Particulate Matter] which results in increased expression of KCTD15 mRNA (PMID 38156290)
- [Air Pollutants results in increased abundance of [Acrolein co-treated with methacrylaldehyde co-treated with alpha-pinene co-treated with Ozone]] which results in increased oxidation of KCTD17 mRNA (PMID 32699268)
- [Air Pollutants results in increased abundance of Particulate Matter] which results in decreased expression of KCTD18 mRNA (PMID 37586242)
- [Air Pollutants results in increased abundance of [Acrolein co-treated with methacrylaldehyde co-treated with alpha-pinene co-treated with Ozone]] which results in increased expression of KCTD20 mRNA (PMID 32699268)
- [Air Pollutants results in increased abundance of Particulate Matter] which results in decreased expression of KCTD3 mRNA (PMID 37586242)
- [Air Pollutants results in increased abundance of [Acrolein co-treated with methacrylaldehyde co-treated with alpha-pinene co-treated with Ozone]] which results in increased oxidation of KCTD5 mRNA (PMID 32699268)
- [Air Pollutants results in increased abundance of Particulate Matter] which results in decreased expression of KCTD6 mRNA (PMID 37586242)
- [Air Pollutants results in increased abundance of Ozone] which affects the expression of KCTD7 mRNA (PMID 35430440)
- [Air Pollutants results in increased abundance of [Acrolein co-treated with methacrylaldehyde co-treated with alpha-pinene co-treated with Ozone]] which results in increased oxidation of KCTD9 mRNA (PMID 32699268)
- [Air Pollutants results in increased abundance of Particulate Matter] which results in decreased expression of KCTD9 mRNA (PMID 37586242)
- [Air Pollutants results in increased abundance of [Acrolein co-treated with methacrylaldehyde co-treated with alpha-pinene co-treated with Ozone]] which results in increased oxidation of KDELR1 mRNA (PMID 32699268)
- [Air Pollutants results in increased abundance of Particulate Matter] which results in decreased expression of KDELR3 mRNA (PMID 37586242)
- [Air Pollutants results in increased abundance of [Acrolein co-treated with methacrylaldehyde co-treated with alpha-pinene co-treated with Ozone]] which results in decreased expression of KDM2A mRNA (PMID 32699268)
- [Air Pollutants results in increased abundance of Ozone] which affects the expression of KDM2A mRNA (PMID 35430440)
- [Air Pollutants results in increased abundance of Particulate Matter] which results in decreased expression of KDM2B mRNA (PMID 37586242)
- [Air Pollutants results in increased abundance of Ozone] which affects the expression of KDM3A mRNA (PMID 35430440)
- [Air Pollutants results in increased abundance of Particulate Matter] which results in decreased expression of KDM3B mRNA (PMID 37586242)
- [Air Pollutants results in increased abundance of Ozone] which affects the expression of KDM4B mRNA (PMID 35430440)
- [Air Pollutants results in increased abundance of [Acrolein co-treated with methacrylaldehyde co-treated with alpha-pinene co-treated with Ozone]] which results in increased oxidation of KDM4C mRNA (PMID 32699268)
- [Air Pollutants results in increased abundance of Ozone] which affects the expression of KDM5C mRNA (PMID 35430440)
- [Air Pollutants results in increased abundance of [Acrolein co-treated with methacrylaldehyde co-treated with alpha-pinene co-treated with Ozone]] which results in increased oxidation of KDM5D mRNA (PMID 32699268)
- [Air Pollutants results in increased abundance of Ozone] which affects the expression of KDM6B mRNA (PMID 35430440)
- [Air Pollutants results in increased abundance of Particulate Matter] which results in increased expression of KDM6B mRNA (PMID 37586242, 38156290)
- [Air Pollutants results in increased abundance of Particulate Matter analog] which results in increased expression of KDM7A mRNA (PMID 38156290)
- [Air Pollutants results in increased abundance of Particulate Matter] which results in increased expression of KDM7A mRNA (PMID 38156290)
- [Air Pollutants results in increased abundance of Ozone] which affects the expression of KDM8 mRNA (PMID 35430440)
- [Air Pollutants results in increased abundance of Particulate Matter] which results in decreased expression of KDSR mRNA (PMID 37586242)
- [Air Pollutants results in increased abundance of Particulate Matter] which results in decreased expression of KEAP1 mRNA (PMID 37586242)
- [Air Pollutants results in increased abundance of [Acrolein co-treated with methacrylaldehyde co-treated with alpha-pinene co-treated with Ozone]] which results in increased oxidation of KHDC4 mRNA (PMID 32699268)
- [Air Pollutants results in increased abundance of Particulate Matter] which results in decreased expression of KHK mRNA (PMID 38156290)
- [Air Pollutants results in increased abundance of [Acrolein co-treated with methacrylaldehyde co-treated with alpha-pinene co-treated with Ozone]] which results in increased oxidation of KHNYN mRNA (PMID 32699268)
- [Air Pollutants results in increased abundance of Particulate Matter] which results in decreased expression of KIAA0232 mRNA (PMID 37586242)
- [Air Pollutants results in increased abundance of Ozone] which affects the expression of KIAA0319L mRNA (PMID 35430440)
- [Air Pollutants results in increased abundance of [Acrolein co-treated with methacrylaldehyde co-treated with alpha-pinene co-treated with Ozone]] which results in increased oxidation of KIAA0753 mRNA (PMID 32699268)
- [Air Pollutants results in increased abundance of Particulate Matter] which results in decreased expression of KIAA0753 mRNA (PMID 37586242)
- [Air Pollutants results in increased abundance of [Acrolein co-treated with methacrylaldehyde co-treated with alpha-pinene co-treated with Ozone]] which results in increased oxidation of KIAA0930 mRNA (PMID 32699268)
- [Air Pollutants results in increased abundance of Particulate Matter] which affects the methylation of KIAA0930 gene (PMID 29935799)
- [Air Pollutants results in increased abundance of Particulate Matter] which results in decreased expression of KIAA1143 mRNA (PMID 37586242)
- [Air Pollutants results in increased abundance of [Acrolein co-treated with methacrylaldehyde co-treated with alpha-pinene co-treated with Ozone]] which results in increased oxidation of KIAA1191 mRNA (PMID 32699268)
